MNXR123849: aliphatic glucosinolate S-oxygenase

Reaction: Glucohirsutin (MNXM1371188) + NADP(+) (MNXM5) + H2O (WATER) = 2 H(+) (MNXM1) + 8-(methylsulfanyl)octyl-glucosinolate (MNXM726223) + O2 (MNXM735438) + NADPH (MNXM738702)
Mass and charge balanced.
Compounds:
- Glucohirsutin (MNXM1371188; chebi:80998), C16H31NO10S3, charge 0, SMILES CS(=O)CCCCCCCC/C(=N/OS(=O)(=O)O)S[C@@H]1O[C@H](CO)[C@@H](O)[C@H](O)[C@H]1O
- NADP(+) (MNXM5; chebi:58349), C21H25N7O17P3, charge -3, SMILES NC(=O)C1=CC=C[N+]([C@@H]2O[C@H](COP(=O)([O-])OP(=O)([O-])OC[C@H]3O[C@@H](N4C=NC5=C4N=CN=C5N)[C@H](OP(=O)([O-])[O-])[C@@H]3O)[C@@H](O)[C@H]2O)=C1
- H2O (WATER; mnx:WATER), H2O, charge 0, SMILES [H]O[H]
- H(+) (MNXM1; mnx:PROTON), H, charge 1, SMILES [H+]
- 8-(methylsulfanyl)octyl-glucosinolate (MNXM726223; metacycM:CPDQT-300), C16H30NO9S3, charge -1, SMILES CSCCCCCCCC/C(=N/OS(=O)(=O)[O-])S[C@@H]1O[C@H](CO)[C@@H](O)[C@H](O)[C@H]1O
- O2 (MNXM735438; chebi:15379), O2, charge 0, SMILES O=O
- NADPH (MNXM738702; chebi:57783), C21H26N7O17P3, charge -4, SMILES NC(=O)C1=CN([C@@H]2O[C@H](COP(=O)([O-])OP(=O)([O-])OC[C@H]3O[C@@H](N4C=NC5=C4N=CN=C5N)[C@H](OP(=O)([O-])[O-])[C@@H]3O)[C@@H](O)[C@H]2O)C=CC1
EC numbers: 1.14.13.237 (aliphatic glucosinolate S-oxygenase)

The same reaction in each source database:
- MetaCyc RXNQT-4338: 8-(methylsulfanyl)octyl-glucosinolate + dioxygen + NADPH + H+ => 8-(methylsulfinyl)octyl-glucosinolate + H2O + NADP+
- ModelSEED rxn44557: NADPH + O2 + H+ + 8-Methylthiooctyl glucosinolate = H2O + NADP + Glucohirsutin
